Molybdopterin biosynthesis in Clostridium botulinum (strain Kyoto / Type A2)

Class: Cofactor biosynthesis

Member: GTP 3',8-cyclase, gene moaA (CLM_2157), UniProt C1FPG7, EC 4.1.99.22
  GTP + AH2 + S-adenosyl-L-methionine = (8S)-3',8-cyclo-7,8-dihydroguanosine 5'-triphosphate + 5'-deoxyadenosine + L-methionine + A + H(+) [RHEA:49576]
  Cofactors: [4Fe-4S] cluster
  Function: Catalyzes the cyclization of GTP to (8S)-3',8-cyclo-7,8-dihydroguanosine 5'-triphosphate.
  Evidence for the pathway: by sequence model
